Sphingomyelin (d16:1(4E))

SwissLipids class SLM:000399795.
Abbreviation: SM(d16:1(4E))
Synonyms: N-acylhexadecasphing-4-enine-1-phosphocholine
Parent class: Sphingomyelin
Formula: C22H44N2O6PR
SMILES: CCCCCCCCCCC\C=C\[C@@H](O)[C@H](COP([O-])(=O)OCC[N+](C)(C)C)NC([*])=O
ChEBI: CHEBI:82896
Lipid structures in the class: 85